Saccharomyces cerevisiae S288C: enzymatic reactions outside pathways, EC 2.8

Source: YeastPathways

Reactions:
- a [cysteine desulfurase]-S-sulfanyl-[disordered-form scaffold protein] complex + L-cysteine => an S-sulfanyl-[cysteine desulfurase]-S-sulfanyl-[disordered-form scaffold protein] complex + L-alanine (EC 2.8.1.7; RXN-14385)
   enzyme: L-cysteine desulfurase, encoded by NFS1 (YCL017C)
- 2 S-adenosyl-L-methionine + a [lipoyl-carrier protein] N6-octanoyl-L-lysine + an [Fe-S] cluster scaffold protein carrying a [4Fe-4S]+2 cluster + 6 H+ + 2 reduced ferredoxin [iron-sulfur] cluster => a [lipoyl-carrier protein]-N6-[(R)-dihydrolipoyl]-L-lysine + 2 5'-deoxyadenosine + 2 L-methionine + an [Fe-S] cluster scaffold protein + 2 sulfide(2-) + 4 Fe2+ + 2 oxidized ferredoxin [iron-sulfur] cluster (EC 2.8.1.8; RXN0-949)
   enzyme: lipoyl synthase, encoded by LIP5 (YOR196C); evidence: experimental, PMID 11106496, 8349643, 15213808
- thiosulfate + a reduced thioredoxin => an oxidized thioredoxin + sulfite + hydrogen sulfide + H+ (EC 2.8.1; RXN0-6385)
   enzyme: thiosulfate sulfurtransferase, encoded by RDL1 (YOR285W)
- an [L-cysteine desulfurase]-S-sulfanyl-L-cysteine + a [3-mercaptopyruvate sulfurtransferase]-L-cysteine => an [L-cysteine desulfurase]-L-cysteine + a [3-mercaptopyruvate sulfurtransferase]-S-sulfanyl-L-cysteine (EC 2.8.1; RXN-18705)
   enzyme: cysteine desulfurase:TUM1 sulfurtransferase, encoded by TUM1 (YOR251C); evidence: experimental, PMID 19151091
- a [3-mercaptopyruvate sulfurtransferase]-S-sulfanyl-L-cysteine + a [MOCS3 protein]-L-cysteine => a [3-mercaptopyruvate sulfurtransferase]-L-cysteine + a [MOCS3]-S-sulfanylcysteine (EC 2.8.1; RXN-18704)
   enzyme: TUM1:MOCS3 sulfurtransferase, encoded by UBA4 (YHR111W); evidence: computational, PMID 15189570
- a carboxy-adenylated-[ubiquitin-related modifier 1] + a [MOCS3]-S-sulfanylcysteine + a reduced two electron carrier => a thiocarboxylated-[ubiquitin-related modifier 1] + a [MOCS3 protein]-L-cysteine + AMP + an oxidized electron carrier + H+ (EC 2.8.1; RXN-18701)
   enzyme: URM1 sulfurtransferase, encoded by UBA4 (YHR111W)
- 2 S-adenosyl-L-methionine + a [2-oxoglutarate-dehydrogenase E2 protein] N6-octanoyl-L-lysine + 2 sulfurated [sulfur carrier] + 2 reduced [2Fe-2S] ferredoxin => a [2-oxoglutarate dehydrogenase E2 protein] N6-lipoyl-L-lysine + 2 L-methionine + 2 5'-deoxyadenosine + 2 unsulfurated [sulfur carrier] + 2 oxidized [2Fe-2S] ferredoxin (EC 2.8.1.8; RXN-14959)
   enzyme: lipoyl synthase, encoded by LIP5 (YOR196C); evidence: experimental, PMID 8349643, 15213808
- 2 S-adenosyl-L-methionine + a [pyruvate dehydrogenase E2 protein] N6-octanoyl-L-lysine + 2 sulfurated [sulfur carrier] + 2 reduced [2Fe-2S] ferredoxin => a [pyruvate dehydrogenase E2 protein] N6-lipoyl-L-lysine + 2 L-methionine + 2 5'-deoxyadenosine + 2 unsulfurated [sulfur carrier] + 2 oxidized [2Fe-2S] ferredoxin (EC 2.8.1.8; RXN-14957)
   enzyme: lipoyl synthase, encoded by LIP5 (YOR196C); evidence: experimental, PMID 11106496, 8349643, 15213808
- 2 S-adenosyl-L-methionine + a [glycine-cleavage complex H protein] N6-octanoyl-L-lysine + 2 sulfurated [sulfur carrier] + 2 reduced [2Fe-2S] ferredoxin => a [glycine-cleavage complex H protein] N6-[(R)-lipoyl]-L-lysine + 2 L-methionine + 2 5'-deoxyadenosine + 2 unsulfurated [sulfur carrier] + 2 oxidized [2Fe-2S] ferredoxin (EC 2.8.1.8; RXN-14950)
   enzyme: lipoyl synthase, encoded by LIP5 (YOR196C); evidence: experimental, PMID 11106496, 8349643, 15213808
- an S-sulfanyl-[cysteine desulfurase]-S-sulfanyl-[disordered-form scaffold protein] complex => a [cysteine desulfurase]-(S-sulfanyl)2-[disordered-form scaffold protein] complex (EC 2.8.1; RXN-14386)
   enzyme: [cysteine desulfurase]-S-sulfanylcysteine:[acceptor protein]-cysteine sulfurtransferase, encoded by NFS1 (YCL017C); evidence: computational, PMID 15189570
- an S-sulfanyl-[cysteine desulfurase]-[disordered-form scaffold protein] complex => a [cysteine desulfurase]-S-sulfanyl-[disordered-form scaffold protein] complex (EC 2.8.1; RXN-14384)
   enzyme: [cysteine desulfurase]-S-sulfanylcysteine:[acceptor protein]-cysteine sulfurtransferase, encoded by NFS1 (YCL017C)
- thiosulfate + hydrogen cyanide => 2 H+ + sulfite + thiocyanate (EC 2.8.1.1; THIOSULFATE-SULFURTRANSFERASE-RXN)
   enzyme: thiosulfate sulfurtransferase, encoded by TUM1 (YOR251C)
   enzyme: RhoDanese-Like protein, encoded by RDL1 (YOR285W)
- a sulfurated [sulfur carrier] + hydrogen cyanide => an unsulfurated [sulfur carrier] + thiocyanate + H+ (EC 2.8.1.1; RXN0-6359)
   enzyme: thiosulfate sulfurtransferase, encoded by RDL1 (YOR285W)
- thiosulfate + 2 thiol => sulfite + hydrogen sulfide + a disulfide + H+ (EC 2.8.1.3; RXN-8202)
   enzyme: thiosulfate—thiol sulfurtransferase, encoded by RDL2 (YOR286W); evidence: experimental, PMID 383018, 3309558, 6849932
- S-sulfanylglutathione + sulfite + H+ <=> glutathione + thiosulfate (EC 2.8.1.1; RXN-19040)
   enzyme: thiosulfate sulfurtransferase, encoded by RDL1 (YOR285W)
- a [3-mercaptopyruvate sulfurtransferase]-S-sulfanyl-L-cysteine + a 5-carboxymethylaminomethyluridine34 in tRNA + ATP + a reduced two electron carrier => a 5-carboxymethylaminomethyl-2-thiouridine34 in tRNA + a [3-mercaptopyruvate sulfurtransferase]-L-cysteine + AMP + diphosphate + an oxidized electron carrier + H+ (EC 2.8.1; RXN-18706)
   enzyme: tRNA-5-carboxymethylaminomethyluridine 2-sulfurtransferase, encoded by SLM3 (YDL033C); evidence: experimental, PMID 17706197
- a 5-(2-methoxy-2-oxoethyl)uridine34 in tRNA + a thiocarboxylated-[ubiquitin-related modifier 1] + ATP + H2O => a 5-(2-methoxy-2-oxoethyl)2-thiouridine34 in tRNA + a ubiquitin-related modifier 1 + AMP + diphosphate + 2 H+ (EC 2.8.1; RXN-18699)
   enzyme: tRNA-5-(2-methoxy-2-oxoethyl)uridine 2-sulfurtransferase, encoded by NCS6 (YGL211W); evidence: computational, PMID 15189570
- L-cysteine + an unsulfurated [sulfur carrier] => L-alanine + a sulfurated [sulfur carrier] (EC 2.8.1.7; RXN-12588)
   enzyme: L-cysteine desulfurase, gene not recorded (protein CPX-392)
- L-cysteine + an [L-cysteine desulfurase] => L-alanine + an S-sulfanyl-[L-cysteine desulfurase] (EC 2.8.1.7; RXN-15881)
   enzyme: L-cysteine desulfurase, gene not recorded (protein CPX-392)
